Ortholog: D-galactose transport system substrate-binding protein
KEGG ortholog K24709
